DDT
Homarus americanus, Comparative Toxicogenomics Database, MeSH D003634

Effects on cell and tissue processes:
- DDT results in increased positive regulation of voltage-gated sodium channel activity, in Axons (PMID 27567732)
